Pathway figure: MCP-1 targeting: Shutting off an engine for tumor development
Paper: MCP-1 targeting: Shutting off an engine for tumor development. Liang Wang, et al. Oncol Lett. 2022 Jan;23(1):26. PMC8630816, F3
Candidate Homo sapiens genes, from OCR of the figure and alias matching: TAM, IL33, TNF, GSK3B, STAT3, MTOR, TNFSF15, SRC

Caption: The potential mechanism of MCP-1-promoted tumor development. MCP-1 can not only utilize monocytes, Treg cells, endothelial cells and fibrocytes but also act on tumor directly to affect tumor development. The precise mechanism of MDSC transforming into TAM is not clear. TAM advances tumor development in many respects, including EMT, angiogenesis and tumor stromal formation. Treg cells and tumor cells can induce the process of EMT through IL-33/NF-κB and ERK/GSK-3α/Snail, respectively. MCP-1 facilitates tumor proliferation, migration and angiogenesis through specific pathways, such as ERK/GSK-3β/Snail for migration, and PI3K/Akt/mTOR for angiogenesis. In addition, MCP-1 also promotes tumor angiogenesis by acting on endothelial cells via the PI3K/Akt signaling pathway and suppressing TNFSF15. MCP-1 is also a promoter for fibrocytes that synthesize tumor stromal. Notably, MCP-1 is the engine for tumor development and shutting off the engine will inhibit this process. TNFS15, tumor necrosis factor superfamily-15; TAM, tumor-associated macrophage; MDSC, myeloid-derived suppressor cell; MCP-1, monocyte chemotactic protein-1; EMT, epithelial-mesenchymal transition; Treg, regulatory T lymphocyte.
